Organism: Haemophilus influenzae (strain 86-028NP)

Sub-pathway: lipid IV(A) from (3R)-3-hydroxytetradecanoyl-[acyl-carrier-protein] and UDP-N-acetyl-alpha-D-glucosamine
Step 1 of 6: Acyl-[acyl-carrier-protein]--UDP-N-acetylglucosamine O-acyltransferase, gene lpxA (NTHI1222), UniProt Q4QLM5, EC 2.3.1.129
  a (3R)-hydroxyacyl-[ACP] + UDP-N-acetyl-alpha-D-glucosamine = a UDP-3-O-[(3R)-3-hydroxyacyl]-N-acetyl-alpha-D-glucosamine + holo-[ACP] [RHEA:67812]
  Location: Cytoplasm
  Evidence for the pathway: by sequence model
Step 2 of 6: UDP-3-O-acyl-N-acetylglucosamine deacetylase, gene lpxC (NTHI1312), UniProt Q4QLF2, EC 3.5.1.108
  a UDP-3-O-[(3R)-3-hydroxyacyl]-N-acetyl-alpha-D-glucosamine + H2O = a UDP-3-O-[(3R)-3-hydroxyacyl]-alpha-D-glucosamine + acetate [RHEA:67816]
  Cofactors: Zn(2+)
  Evidence for the pathway: by sequence model
Step 4 of 6: UDP-2,3-diacylglucosamine hydrolase, gene lpxH (NTHI0892), UniProt Q4QMG1, EC 3.6.1.54
  UDP-2-N,3-O-bis[(3R)-3-hydroxytetradecanoyl]-alpha-D-glucosamine + H2O = 2-N,3-O-bis[(3R)-3-hydroxytetradecanoyl]-alpha-D-glucosaminyl 1-phosphate + UMP + 2 H(+) [RHEA:25213]
  Cofactors: Mn(2+)
  Location: Cell inner membrane; Peripheral membrane protein; Cytoplasmic side
  Evidence for the pathway: by sequence model
Step 6 of 6: Tetraacyldisaccharide 4'-kinase, gene lpxK (NTHI0069), UniProt Q4QPI5, EC 2.7.1.130
  a lipid A disaccharide + ATP = a lipid IVA + ADP + H(+) [RHEA:67840]
  Evidence for the pathway: by sequence model

Pathway: lipid IV(A) biosynthesis (glycolipid biosynthesis) in Haemophilus influenzae (strain 86-028NP).
